Caption: In C2C12 cells subjected to compressive loading, RhoA and adenylyl cyclase activation were induced. Adenylyl cyclase activation may activate protein kinase A (PKA) via cAMP production. RhoA phosphorylation by PKA induces decreasing affinity of RhoA for ROCK and inactivates ROCK []. Myosin phosphatase target subunit 1 (MYPT1) at Thr852 which is kinase substrate of ROCK is dephosphorylated. Accordingly, myosin phosphatase (MLCP) is activated and dephosphorylates MRLC.
Paper: Compressive Stress Induces Dephosphorylation of the Myosin Regulatory Light Chain via RhoA Phosphorylation by the Adenylyl Cyclase/Protein Kinase A Signaling Pathway. Kenji Takemoto, et al. PLoS One. 2015;10(3):e0117937. PMC4348516, F6
Pathway figure: Compressive Stress Induces Dephosphorylation of the Myosin Regulatory Light Chain via RhoA Phosphorylation by the Adenylyl Cyclase/Protein Kinase A Signaling Pathway
